34-DHB-AsbD-Proteins (cpd22084) in ModelSEED biochemistry

formula C21H30N3O11PR2S, charge 0; SMILES *[NH2+][C@@H](COP(=O)([O-])OCC(C)(C)[C@@H](O)C(=O)NCCC(=O)NCCSC(=O)c1ccc(O)c(O)c1)C(*)=O

Synonyms: O-[S-(3,4-dihydroxybenzoyl)pantetheine-4'-phosphoryl]serine residue; a 3,4-dihydroxybenzoyl-[aryl-carrier protein]

MetaCyc 34-DHB-AsbD-Proteins; ChEBI 144963

Formed in:
- 3,4-dihydroxybenzoate-adenylate + Holo-AsbD-Proteins <=> AMP + H+ + 34-DHB-AsbD-Proteins (rxn21034)
- ATP + Protocatechuate + Holo-Aryl-Carrier-Proteins <=> PPi + AMP + 34-DHB-AsbD-Proteins (rxn44920, EC 6.2.1.ai)
- 3,4-dihydroxybenzoate-adenylate + Holo-Aryl-Carrier-Proteins <=> AMP + H+ + 34-DHB-AsbD-Proteins (rxn46025)
Consumed in:
- 34-DHB-AsbD-Proteins + N-citryl-spermidine <=> H+ + 3,4-dihydroxybenzoate-spermidine-citrate + Holo-AsbD-Proteins (rxn21035)
- 34-DHB-AsbD-Proteins + N1-(3,4-dihydroxybenzoyl)-N8,N'8-citryl-bis(spermidine) <=> H2O + petrobactin (rxn21037)
- 34-DHB-AsbD-Proteins + N8,N'8-citryl-bis(spermidine) <=> H+ + N1-(3,4-dihydroxybenzoyl)-N8,N'8-citryl-bis(spermidine) + Holo-AsbD-Proteins (rxn21040)
- 34-DHB-AsbD-Proteins + N8,N'8-citryl-bis(spermidine) <=> H+ + ACP + N1-(3,4-dihydroxybenzoyl)-N8,N'8-citryl-bis(spermidine) (rxn41794)
- 34-DHB-AsbD-Proteins + N-citryl-spermidine <=> H+ + 3,4-dihydroxybenzoate-spermidine-citrate + Holo-Aryl-Carrier-Proteins (rxn43713)
- 34-DHB-AsbD-Proteins + N1-(3,4-dihydroxybenzoyl)-N8,N'8-citryl-bis(spermidine) <=> H+ + ACP + petrobactin (rxn46496)